MNXR174343: endo-(1->4)-beta-carrageenose 2,6,2'-trisulfate-hydrolase

Reaction: neo-lambda-carratetraose + neo-lambda-carrahexaose = Lambda-Carrageenan + H2O
Not balanced or not checked.
Compounds:
- neo-lambda-carratetraose (MNXM1106679; metacycM:CPD-13451), C24H36O39S6, charge -6, SMILES O=S(=O)([O-])OC[C@H]1O[C@H](O[C@H]2[C@@H](O)[C@@H](CO)O[C@@H](O[C@@H]3[C@H](O)[C@@H](OS(=O)(=O)[O-])[C@@H](O[C@H]4[C@@H](O)[C@@H](CO)OC(O)[C@@H]4OS(=O)(=O)[O-])O[C@@H]3COS(=O)(=O)[O-])[C@@H]2OS(=O)(=O)[O-])[C@H](OS(=O)(=O)[O-])[C@@H](O)[C@H]1O
- neo-lambda-carrahexaose (MNXM12438; metacycM:CPD-13452), C36H53O58S9, charge -9, SMILES O=S(=O)([O-])OC[C@H]1O[C@H](O[C@H]2[C@@H](O)[C@@H](CO)O[C@@H](O[C@@H]3[C@H](O)[C@@H](OS(=O)(=O)[O-])[C@@H](O[C@H]4[C@@H](O)[C@@H](CO)O[C@@H](O[C@@H]5[C@H](O)[C@@H](OS(=O)(=O)[O-])[C@@H](O[C@H]6[C@@H](O)[C@@H](CO)OC(O)[C@@H]6OS(=O)(=O)[O-])O[C@@H]5COS(=O)(=O)[O-])[C@@H]4OS(=O)(=O)[O-])O[C@@H]3COS(=O)(=O)[O-])[C@@H]2OS(=O)(=O)[O-])[C@H](OS(=O)(=O)[O-])[C@@H](O)[C@H]1O
- Lambda-Carrageenan (MNXM727320; seedM:cpd27397), C24H34O39S6*2, charge -6, SMILES [*]O[C@H]1O[C@H](COS(=O)(=O)[O-])[C@H](O[C@@H]2O[C@H](CO)[C@H](O)[C@H](O[C@H]3O[C@H](COS(=O)(=O)[O-])[C@H](O[C@@H]4O[C@H](CO)[C@H](O)[C@H](O[*])[C@H]4OS(=O)(=O)[O-])[C@H](O)[C@H]3OS(=O)(=O)[O-])[C@H]2OS(=O)(=O)[O-])[C@H](O)[C@H]1OS(=O)(=O)[O-]
- H2O (WATER; mnx:WATER), H2O, charge 0, SMILES [H]O[H]
EC numbers: 3.2.1.162 (lambda-carrageenase)

The same reaction in each source database:
- ModelSEED rxn17940 (endo-(1->4)-beta-carrageenose 2,6,2'-trisulfate-hydrolase; 3.2.1.162-RXN.c; endo-beta-1,4-carrageenose 2,6,2'-trisulfate-hydrolase; lambda-carrageenase): H2O + Lambda-Carrageenan = neo-lambda-carratetraose + neo-lambda-carrahexaose
- ModelSEED rxn17941 (endo-(1->4)-beta-carrageenose 2,6,2'-trisulfate-hydrolase; 3.2.1.162-RXN.e; endo-beta-1,4-carrageenose 2,6,2'-trisulfate-hydrolase; lambda-carrageenase): H2O + Lambda-Carrageenan = neo-lambda-carratetraose + neo-lambda-carrahexaose
